Organism: Homo sapiens
Source: TRRUST v2
Content: regulatory links found by sentence-based text mining and checked by hand

Activated targets (4):
- ASNS (asparagine synthetase (glutamine-hydrolyzing)): PMID 12881527, 15385533
- DDIT3 (DNA damage inducible transcript 3): PMID 22753726
- GDF15 (growth differentiation factor 15): PMID 15670751
- IFNG (interferon gamma): PMID 20304822

Repressed targets (6):
- ADIPOR1 (adiponectin receptor 1): PMID 20696134
- ADIPOR2 (adiponectin receptor 2): PMID 20696134
- ID1 (inhibitor of DNA binding 1): PMID 20565867
- LDLR (low density lipoprotein receptor): PMID 21294679
- MMP2 (matrix metallopeptidase 2): PMID 11792711, 15102941
- SELE (selectin E): PMID 10964678

Targets, direction not stated (6):
- CCL5 (C-C motif chemokine ligand 5): PMID 10760799
- TP53 (tumor protein p53): PMID 22991139
- AK4 (adenylate kinase 4): PMID 23002211
- PCLAF (PCNA clamp associated factor): PMID 19219066
- PENK (proenkephalin): PMID 7935470
- CD82 (CD82 molecule): PMID 21454613

Transcription factor: ATF3 (activating transcription factor 3)
